MNXR174532: Mg2+-ATPase

Reaction: H(+) (MNXM1) [side 1] + ADP (MNXM40333) [side 1] + PG(18:0/18:0) (MNXM737493) [side 2] + phosphate (MNXM9) [side 1] = ATP (MNXM3) [side 1] + PG(18:0/18:0) (MNXM737493) [side 1] + H2O (WATER) [side 1]
Mass and charge balanced. Transport between compartments.
Compounds:
- H(+) (MNXM1; mnx:PROTON), H, charge 1, SMILES [H+]
- ADP (MNXM40333; chebi:456216), C10H12N5O10P2, charge -3, SMILES NC1=NC=NC2=C1N=CN2[C@@H]1O[C@H](COP(=O)([O-])OP(=O)([O-])[O-])[C@@H](O)[C@H]1O
- PG(18:0/18:0) (MNXM737493; chebi:191332), C42H83O10P, charge 0, SMILES CCCCCCCCCCCCCCCCCC(=O)OC[C@H](COP(=O)(O)OC[C@@H](O)CO)OC(=O)CCCCCCCCCCCCCCCCC
- phosphate (MNXM9; chebi:43474), HO4P, charge -2, SMILES [H]OP(=O)([O-])[O-]
- ATP (MNXM3; chebi:30616), C10H12N5O13P3, charge -4, SMILES NC1=NC=NC2=C1N=CN2[C@@H]1O[C@H](COP(=O)([O-])OP(=O)([O-])OP(=O)([O-])[O-])[C@@H](O)[C@H]1O
- H2O (WATER; mnx:WATER), H2O, charge 0, SMILES [H]O[H]
EC numbers: 3.6.3.1 (Transferred entry: 7.6.2.1)

The same reaction in each source database:
- ModelSEED rxn18205 (Mg2+-ATPase; 3.6.3.1-RXN.ce.metaexp.CPD-12822_CPD-12822; ATP phosphohydrolase (phospholipid-flipping); aminophospholipid-transporting ATPase; flippase; phospholipid-translocating ATPase): H2O [inside] + ATP [inside] + phosphatidylglycerol (dioctadecanoyl, n-C18:0) [inside] = ADP [inside] + Phosphate [inside] + H+ [inside] + phosphatidylglycerol (dioctadecanoyl, n-C18:0) [outside]
